Organism: Mus musculus
Source: PhosphoSitePlus regulatory sites

Modified sites with a known effect (2):
- S353 phosphorylation: SVSTESEsSSFHSS_ | function: receptor internalization, induced; receptor desensitization, inhibited; phosphorylation | PMID 23734232
- S354 phosphorylation: VSTESESsSFHSS__ | function: receptor internalization, induced; receptor desensitization, inhibited; phosphorylation | PMID 23734232

Protein: Cxcr4 (C-X-C motif chemokine receptor 4)
Protein type: GPCR, family 1; Membrane protein, integral; Membrane protein, multi-pass; Receptor, GPCR
UniProt: P70658
